Possible Homo sapiens genes, matched automatically to the figure's text: TLR4, STAT3, BMP6, CUL3, KEAP1, BMP2, ERFE, TFR2, HFE, MIR122, SMAD7, SMAD6, SMAD1, SMAD5, SMAD4, JUN, HAMP

Caption: Mechanisms of hepcidin regulation in hepatocytes. Iron excess is taken up by LSECs by an unknown mechanism and initiates the production and release of BMP6. Dissociation of Nrf2 from Keap 1 also induces BMP6 production. BMP2 is constitutively expressed. BMP6, BMP2 and the heterodimer BMP6/BMP2 bind to types I and II BMP receptors activating the BMP/SMAD signaling pathway. Phosphorylation of the SMAD 1/5/8 complex assisted by SMAD4 leads to the translocation into the nucleus and attachment to a BMP-response element (BMP-RE) in the HAMP gene encoding hepcidin. In iron overload, holo-Tf binds to TfR1 and TfR2 on the surface of hepatocytes. It is believed that HFE dissociates from TFR1 and attaches to TfR2 and HJV, activating the BMP/SMAD signaling pathway. Neogenin (Neo) stabilizes HJV and the BMP receptor complex. On the contrary, in iron deficiency, TfR1 increases iron uptake from Tf, but also detaches HFE from TfR2 and blocks the BMP/SMAD cascade. SMAD 6 and 7, the immunophilin FKB12, erythroferrone, miR122 and matriptase 2 (MT 2) that cleaves HJV are negative regulators of hepcidin production. Inflammation also may increase hepcidin production by a BMP-independent mechanism. Secretion of IL-6 and IL-1β by macrophages IL-6 activate hepcidin via the JAK/STAT3 and the NF-κB and JNK signaling pathways, respectively, leading to the binding at the relative response elements. For more details, see text. Black arrows indicate induction. Red arrows indicate inhibition
Paper: HFE-Related Hemochromatosis May Be a Primary Kupffer Cell Disease. Elias Kouroumalis, et al. Biomedicines. 2025 Mar;13(3). PMC11940282, F4
Pathway figure: Hepcidin regulation in hepatocytes
